Ankrah2021 - Genome scale metabolic model of Drosophila gut microbe Acetobacter pomorum (BioModels MODEL2002040003): Glyoxylate and dicarboxylate metabolism
Organism: Acetobacter pomorum
8 reactions and 8 genes.

- Glyoxylate + H+ + Nicotinamide adenine dinucleotide phosphate - reduced -> Glycolate + Nicotinamide adenine dinucleotide phosphate in the cytoplasm. Glycolate dehydrogenase (NADP) (EC 1.1.1.79, 1.1.1.26, 1.1.1.81), encoded by ApDm4_0933.
- Glyoxylate + H+ + Nicotinamide adenine dinucleotide - reduced -> Glycolate + Nicotinamide adenine dinucleotide in the cytoplasm. Glycolate dehydrogenase (NAD) (EC 1.1.1.79, 1.1.1.26, 1.1.1.81), encoded by ApDm4_0933.
- 2-Phosphoglycolate + H2O -> Glycolate + Phosphate in the cytoplasm. Phosphoglycolate phosphatase (EC 3.1.3.18), encoded by ApDm4_1665.
- (R)-Glycerate + Nicotinamide adenine dinucleotide <-> 2-Hydroxy-3-oxopropanoate + H+ + Nicotinamide adenine dinucleotide - reduced in the cytoplasm. Tartronate semialdehyde reductase (EC 1.1.1.60), encoded by ApDm4_0039.
- (R)-Glycerate + Nicotinamide adenine dinucleotide phosphate <-> 2-Hydroxy-3-oxopropanoate + H+ + Nicotinamide adenine dinucleotide phosphate - reduced in the cytoplasm. TRSARry (EC 1.1.1.60), encoded by ApDm4_0039.
- Formate + Nicotinamide adenine dinucleotide -> CO2 + Nicotinamide adenine dinucleotide - reduced in the cytoplasm. Formate dehydrogenase (EC 1.17.1.9), encoded by ApDm4_0162 or (ApDm4_0168 and ApDm4_0169 and ApDm4_0170).
- Formate [cytoplasm] + 3 H+ [cytoplasm] + Ubiquinone-8 [cytoplasm] -> CO2 [cytoplasm] + 2 H+ [extracellular] + Ubiquinol-8 [cytoplasm]. Formate dehydrogenase (quinone-8: 2 protons) (EC 1.17.1.9), encoded by ApDm4_0162 or (ApDm4_0168 and ApDm4_0169 and ApDm4_0170).
- Glycolaldehyde + H2O + Nicotinamide adenine dinucleotide -> Glycolate + 2 H+ + Nicotinamide adenine dinucleotide - reduced in the cytoplasm. Glycolaldehyde dehydrogenase (EC 1.2.1.21), encoded by ApDm4_0361.